GMEB2: pathway-derived functional interactions
Reactome functional interaction network. Organism: Homo sapiens.

GMEB2 is acted on by [expression control] MXI1.